Curated chemical-gene interactions, Comparative Toxicogenomics Database
Organism: Homo sapiens

The compound results in increased activity of protein:
- NR1I2 (PMID 20143881)

Compound: thiazopyr (MeSH C091707)
